Ortholog: vasodilator-stimulated phosphoprotein
KEGG ortholog K06274
Symbol: VASP

## Pathways
- Rap1 signaling pathway (map04015)
- cGMP-PKG signaling pathway (map04022)
- Focal adhesion (map04510)
- Cadherin signaling (map04519)
- Tight junction (map04530)
- Platelet activation (map04611)
- Fc gamma R-mediated phagocytosis (map04666)
- Leukocyte transendothelial migration (map04670)

## Functional classification
- KEGG Orthology (KO) > Brite Hierarchies > Protein families: signaling and cellular processes > Cytoskeleton proteins
- KEGG Orthology (KO) > Brite Hierarchies > Protein families: signaling and cellular processes > Exosome
- Cytoskeleton proteins > Eukaryotic cytoskeleton proteins > Actin filaments / Microfilaments > Actin-binding proteins > Others
- Exosome > Exosomal proteins > Exosomal proteins of haemopoietic cells  (B-cell, T-cell, DC-cell, reticulocyte, and mast cell)

## Genes in model organisms
- Homo sapiens (human): VASP
- Mus musculus (house mouse): Vasp
- Rattus norvegicus (rat): Vasp
- Danio rerio (zebrafish): vaspb, vaspa

## References
- Barzik M et al. Ena/VASP proteins enhance actin polymerization in the presence of barbed end capping proteins. J Biol Chem 280:28653-62 (2005) doi:10.1074/jbc.M503957200
- Haffner C et al. Molecular cloning, structural analysis and functional expression of the proline-rich focal adhesion and microfilament-associated protein VASP. EMBO J 14:19-27 (1995) PMID:7828592
